Enzyme: Transferred to 1.17.98.4
EC 1.17.99.7
Class: Oxidoreductases > Acting on CH or CH2 groups > With unknown physiological acceptors

[Comment]
- Transferred entry: formate dehydrogenase (acceptor). Now classified as EC 1.17.98.4, formate dehydrogenase (hydrogenase).

[History]
- EC 1.17.99.7 created 2010 as EC 1.1.99.33, transferred 2017 to EC 1.17.99.7, deleted 2020
